LSO2 (SGD:S000028521)
GO-CAM causal activity model. Organism: Saccharomyces cerevisiae S288C.

Annotated activities:
- LSO2 acts in cytoplasmic translational elongation (part of cellular response to nutrient) [PMID 30208026]
- LSO2 acts in intracellular iron ion homeostasis [PMID 26450372]
- LSO2 has ribosome binding [PMID 30208026]
Other statements:
- LSO2 (located in cytoplasm) [PMID 26450372]
- LSO2 (located in nucleus) [PMID 26450372]